Automatic matches of the figure's words to Homo sapiens gene names (unchecked): MAG, PAH, LPA

Caption: Initial Model for Bayberry Surface Wax Biosynthesis.(A) The pathway proposed here is supported by multiple lines of evidence (see text), including lipid structural analysis, radiolabeling, and the identity of very highly expressed acyltransferase transcripts in Bayberry knobs (sn-2 GPAT, DCR, and GDSL-motif). The pathway begins with acylation of by 16:0-CoA and synthesis of sn-2 catalyzed by bifunctional sn-2 GPAT (1). The intracellular pool of sn-2 is then used as a substrate for synthesis by a putative MAG:MAG transacylase (2). The product and a portion of the sn-2 are transported outside of cells. synthesis occurs when sn-2 donates an acyl chain to through a proposed extracellular : transacylase (3). The : transacylase and : transacylase reactions proposed are based on radiolabeling data and have not been demonstrated by direct assays with purified enzymes. Other enzyme reactions and/or an alternative scenario in which synthesis occurs outside cells cannot be ruled out.(B) The Kennedy pathway for synthesis is also presented to illustrate the contrasting reactions of oilseed synthesis to Bayberry surface wax synthesis.
Paper: A Novel Pathway for Triacylglycerol Biosynthesis Is Responsible for the Accumulation of Massive Quantities of Glycerolipids in the Surface Wax of Bayberry (Myrica pensylvanica) Fruit. Jeffrey P. Simpson, et al. Plant Cell. 2016 Jan;28(1):248-264. PMC4746688, Figure 8
Pathway figure: A Novel Pathway for Triacylglycerol Biosynthesis Is Responsible for the Accumulation of Massive Quantities of Glycerolipids in the Surface Wax of Bayberry (Myrica pensylvanica) Fruit
